The Goadsporin Immunity Protein, GodI (GodI) Family (TC 9.B.76)

Transporter Classification Database family. Class 9: Incompletely Characterized Transport Systems; subclass 9.B: Putative transport proteins. 1 transport systems.

9.B.76.1.1  SRP-like protein, GodI
Example: GodI of Streptomyces sp. TP-A0584 (Q3C2E8) [Bacteria]
Protein: Q3C2E8 - Goadsporin biosynthetic protein aka godI - Streptomyces sp. TP-A0584 - Cell membrane / Multi-pass membrane protein
Pfam: PF00448, PF02881, PF02978